MNXR121058: 1-butanol dehydrogenase (quinone)

Reaction: butanal (MNXM1017) + an electron-transfer quinol (MNXM162252) = an electron-transfer quinone (MNXM2824) + butan-1-ol (MNXM3230)
Mass and charge balanced.
Compounds:
- butanal (MNXM1017; chebi:15743), C4H8O, charge 0, SMILES CCCC=O
- an electron-transfer quinol (MNXM162252; metacycM:ETR-Quinols), C6H2O2*4, charge 0, SMILES [*]C1=C([*])C(O)=C([*])C([*])=C1O
- an electron-transfer quinone (MNXM2824; metacycM:ETR-Quinones), C6O2*4, charge 0, SMILES [*]C1=C([*])C(=O)C([*])=C([*])C1=O
- butan-1-ol (MNXM3230; chebi:28885), C4H10O, charge 0, SMILES CCCCO
EC numbers: 1.1.5.11 (1-butanol dehydrogenase (quinone))

The same reaction in each source database:
- MetaCyc RXN-17641: butan-1-ol + an electron-transfer quinone => 1-butanal + an electron-transfer quinol
- ModelSEED rxn45444: n-Butanol + ETR-Quinones = Butanal + ETR-Quinols
